A pathway in Pan troglodytes.

How the pathway is wired:
- DNA damage checkpoint leads to ATR (dashed line)
- DNA damage checkpoint leads to PRKDC (dashed line)
- PRKDC leads to TP53
- TP53 leads to CDKN1A (CCND1)
- TP53 leads to GADD45A
- TP53 leads to YWHAG
- CDKN1A (CCND1) inhibits (CCNE2, CCNE1)
- GADD45A inhibits (CCNB2, CCNB3, CCNB1)
- YWHAG inhibits (CCNB2, CCNB3, CCNB1)
- ARF inhibits MDM2
- MDM2 inhibits RB1
- MDM2 inhibits TP53
- Growth Factor leads to MAPK; pathway; signaling (dashed line)
- MAPK; pathway; signaling leads to (CDK6, CDK4) (dashed line)
- (CDK6, CDK4) inhibits RB1
- (CDK6, CDK4) inhibits RBL1
- RB1 -- ABL1
- RB1 inhibits E2F
- RBL1 inhibits E2F
- Growth Factor withdrawal leads to GSK3B (GPR156) (dashed line)
- GSK3B (GPR156) inhibits (CCND2, CCND3)
- EP300 leads to TP53
- TGFB1 leads to (SMAD3, SMAD4) (dashed line)
- (ATM, ATR) leads to TP53 (PMID 9733515)
- ATM leads to CHEK1
- MPEG1 leads to BUB1B
- (SCF, SKP2) leads to CDKN1B
- (SCF, SKP2) leads to CDKN1A (CCND1)
- CDKN1B inhibits (CCND2, CCND3)
- CDKN1B inhibits (CCNE2, CCNE1)
- SMAD4 leads to CDKN2A
- SMAD4 leads to CDKN1B
- CDKN2A inhibits (CCND2, CCND3)
- (CHEK2, CHEK1) leads to TP53
- (CHEK2, CHEK1) inhibits CDC25A
- (CHEK2, CHEK1) inhibits (CDC25B, CDC25C)
- CDC25A leads to (CDK6, CDK4)
- CDC25A leads to CDK2
- CDC25A leads to CDC2 (CDK1)
- CDK2 leads to CDC6 (dashed line)
- CDK2 inhibits RB1
- CDC6 leads to ORC
- ORC -- MCM
- ORC leads to DNA
- CDC2 (CDK1) leads to RB1
- (CDC25B, CDC25C) leads to CDC2 (CDK1)
- CDC2 (CDK1) leads to PLK1
- PLK1 leads to (CDC25B, CDC25C)
- (MAD2L1, MAD1L1, MAD2L2) inhibits (CDC20, APC/C)
- (CDC20, APC/C) leads to (PTTG3, PTTG1, PTTG2)
- (CDC20, APC/C) leads to (CDH1, APC/C) (dashed line)
- (PTTG3, PTTG1, PTTG2) inhibits ESPL1
- ESPL1 inhibits SMC1L1
- (CDH1, APC/C) leads to CDC2 (CDK1)
- PCNA inhibits (CCND2, CCND3)
- 14-3-3 -- (CDC25B, CDC25C)
- (SCF, SKP2) leads to (CCNE2, CCNE1)
- CDC45L leads to MCM
- WEE1 inhibits CDC2 (CDK1)
- PKMYT1 inhibits CDC2 (CDK1)
- PKMYT1 inhibits PLK1
- HDAC -- RB1
- (E2F, TFDP1 (LOC465967)) leads to DNA
- DNA leads to (CCNE2, CCNE1)
- DNA leads to S-phase proteins (dashed line)
- (DBF4, CDC7) leads to MCM
- TBC1D8 inhibits MEN
- MEN leads to (CDC14A, CDC14B)
- (CDC14A, CDC14B) leads to (CDH1, APC/C)

Also drawn, without a connecting line: (CCNA2, CCNA1); MCM (Mini-Chromosome Maintenance) complex (MCM7, MCM6, MCM4, MCM2, MCM5, MCM3); (CCNH, CDK2); ORC (Origin Recognition complex) (ORC4L, ORC3L, ORC1L, ORC5L, ORC2L, ORC6L); Transcription Factor E2F (UBE2F, E2F3, RBL1, E2F1, E2F4, E2F2, E2F6, E2F5); Histone Deacetylases (HDAC4, LOC466968 (HDAC7), LOC465712 (HDAC8), LOC464259, LOC454721 (HDAC5), HDAC6, LOC738624 (HDAC3), LOC462950 (HDAC2)); GeneProduct

Members (89): PTTG1, CDKN2A, YWHAG, CDK6, CCNA2, CDC20, MPEG1, CCNE2, CDC25B, ORC4, RB1, TBC1D8, HDAC4, CCND2, PRKDC, EP300, ORC3, BUB3, CHEK2, HDAC7, MDM2, MCM7, CDC14A, HDAC8, CCNH, ESPL1, LOC464259, CDKN1B, RBL1, MAD2L1, CCNB2, CDK2, HDAC5, UBE2F, BUB1B, ORC1, HDAC6, MAD1L1, PTTG2, SMAD3, CDC45, CCNE1, CCNB3, LOC465967, E2F3, WEE1, CDH1, CCND3, TGFB1, CDK4, CDC25C, CDC25A, TP53, ATM, ABL1, SKP2, CDC6, CCNA1, SMAD4, CCNB1, CCND1, E2F1, ATR, E2F4, HDAC3, MCM6, CHEK1, HDAC2, MCM4, BUB1, ORC5, PKMYT1, MCM2, MAD2L2, E2F2, CDK1, PLK1, ORC2, MCM5, DBF4, GPR156, GADD45A, ORC6, MCM3, CDC7, CDC14B, E2F6, PCNA, E2F5

Pathway name: Cell cycle
Organism: Pan troglodytes. WikiPathways WP964.
This pathway was inferred from Homo sapiens pathway WP179(r30295)] with a 80% conversion rate.
Classified as: cell cycle pathway

(From http://en.wikipedia.org/wiki/Cell_cycle) The cell cycle is the series of events that takes place in a cell leading to its division and duplication (replication). Regulation of the cell cycle involves processes crucial to the survival of a cell, including the detection and repair of genetic damage as well as the prevention of uncontrolled cell division. Two key classes of regulatory molecules, cyclins and cyclin-dependent kinases (CDKs), determine a cell's progress through the cell cycle.

Adapted from: http://www.genome.ad.jp/kegg/pathway/hsa/hsa04110.html

Diagram labels: Condensin; Separin; Apoptosis; Securin; p16,15,18,19; p27,57; p21; Ubiquitin; mediated; proteolysis; R-point; (Start)
Notes on components:
- PTTG3: PTTG3; pituitary tumor-transforming
- PTTG1: PTTG1; pituitary tumor-transforming
- YWHAG: YWHAG; tyrosine 3-monooxygenase/tryptophan 5-monooxygenase activation protein gamma polypeptid
- CDK6: CDK6; cyclin-dependent kinase 6 [EC:2.7.1.-]
- CCNA2: CCNA2; cyclin A2
- CDC20: CDC20; CDC20 cell division cycle 20 homolog (S. cerevisiae
- CCNE2: CCNE2; cyclin E
- CDC25B: CDC25B; cell division cycle 25B [EC:3.1.3.48]
- ORC4L: ORC4L; origin recognition complex subunit 4-like (yeast)
- RB1: RB1; retinoblastoma 1 (including osteosarcoma)
- HDAC4: HDAC4; histone deacetylase 4
- CCND2: CCND2; cyclin D2
- PRKDC: PRKDC; protein kinase DNA-activated catalytic polypeptide [EC:2.7.1.37]
- SMC1L1: SMC1L1; SMC1 structural maintenance of chromosomes 1-like 1 (yeast
- EP300: EP300; E1A binding protein p300
- ORC3L: ORC3L; origin recognition complex subunit 3-like (yeast)
- BUB3: BUB3; BUB3 budding uninhibited by benzimidazoles 3 homolog (yeast)
- CHEK2: CHEK2; CHK2 checkpoint homolog (S. pombe) [EC:2.7.1.-]
- LOC466968 (HDAC7): HDAC7A; histone deacetylase 7
- MDM2: MDM2; Mdm2 transformed 3T3 cell double minute 2 p53 binding protein (mouse)
- MCM7: MCM7; MCM7 minichromosome maintenance deficient 7 (S. cerevisiae)
- CDC14A: CDC14A; CDC14 cell division cycle 14 homolog A (S. cerevisiae
- LOC465712 (HDAC8): HDAC8; histone deacetylase
- CCNH: CCNH; cyclin H
- ESPL1: ESPL1; extra spindle poles like 1 (S. cerevisiae
- LOC464259: HDAC1; histone deacetylase 1
- CDKN1B: CDKN1A; cyclin-dependent kinase inhibitor 1A (p21 Cip1)
- MAD2L1: MAD2L1; MAD2 mitotic arrest deficient-like 1 (yeast)
- CCNB2: CCNB2; cyclin B2
- CDK2: CDK2; cyclin-dependent kinase 2 [EC:2.7.1.-]
- LOC454721 (HDAC5): HDAC5; histone deacetylase 5
- UBE2F: UBE2F; ubiquitin-conjugating enzyme E2F (UBC6 homolog C. elegans
- BUB1B: BUB1B; BUB1 budding uninhibited by benzimidazoles 1 homolog beta (yeast) [EC:2.7.1.-]
- ORC1L: ORC1L; origin recognition complex subunit 1-like (yeast)
- HDAC6: HDAC6; histone deacetylase 6
- MAD1L1: MAD1L1; MAD1 mitotic arrest deficient-like 1 (yeast
- PTTG2: PTTG2; pituitary tumor-transforming
- SMAD3: MADH3; MAD mothers against decapentaplegic homolog 3 (Drosophila)
- CDC45L: CDC45L; CDC45 cell division cycle 45-like (S. cerevisiae)
- CCNE1: CCNE1; cyclin E
- CCNB3: CCNB3; cyclin B
- TFDP1 (LOC465967): TFDP1; transcription factor Dp-1
- E2F3: E2F3; E2F transcription factor 3
- WEE1: WEE1; WEE1+ homolog (S. pombe) [EC:2.7.1.112]
- CCND3: CCND3; cyclin D3
- RBL1: RBL1; retinoblastoma-like 1 (p107)
- CDK4: CDK4; cyclin-dependent kinase 4 [EC:2.7.1.-]
- CDC25C: CDC25C; cell division cycle 25C [EC:3.1.3.48]
- CDC25A: CDC25A; cell division cycle 25A [EC:3.1.3.48]
- ATM: ATM; ataxia telangiectasia mutated (includes complementation groups A C and D) [EC:2.7.1.37]
- ABL1: ABL1; v-abl Abelson murine leukemia viral oncogene homolog 1 [EC:2.7.1.112
- SKP2: SKP2; S-phase kinase-associated protein 2 (p45
- CDC6: CDC6; CDC6 cell division cycle 6 homolog (S. cerevisiae
- CCNA1: CCNA1; cyclin A1
- SMAD4: MADH4; MAD mothers against decapentaplegic homolog 4 (Drosophila)
- CCNB1: CCNB1; cyclin B1
- E2F1: E2F1; E2F transcription factor 1
- ATR: ATR; ataxia telangiectasia and Rad3 related
- E2F4: E2F4; E2F transcription factor 4 p107/p130-binding
- LOC738624 (HDAC3): HDAC3; histone deacetylase 3
- MCM6: MCM6; MCM6 minichromosome maintenance deficient 6 (MIS5 homolog S. pombe) (S. cerevisiae)
- CHEK1: CHEK1; CHK1 checkpoint homolog (S. pombe) [EC:2.7.1.-]
- LOC462950 (HDAC2): HDAC2; histone deacetylase 2
- MCM4: MCM4; MCM4 minichromosome maintenance deficient 4 (S. cerevisiae
- BUB1: BUB1; BUB1 budding uninhibited by benzimidazoles 1 homolog (yeast) [EC:2.7.1.-]
- ORC5L: ORC5L; origin recognition complex subunit 5-like (yeast)
- PKMYT1: PKMYT1; membrane-associated tyrosine- and threonine-specific cdc2-inhibitory kinas
- MCM2: MCM2; MCM2 minichromosome maintenance deficient 2 mitotin (S. cerevisiae
- MAD2L2: MAD2L2; MAD2 mitotic arrest deficient-like 2 (yeast)
- E2F2: E2F2; E2F transcription factor 2
- CDC2 (CDK1): CDC2; cell division cycle 2 G1 to S and G2 to M [EC:2.7.1.-
- PLK1: PLK; polo-like kinase (Drosophila) [EC:2.7.1.-]
- ORC2L: ORC2L; origin recognition complex subunit 2-like (yeast)
- MCM5: MCM5; MCM5 minichromosome maintenance deficient 5 cell division cycle 46 (S. cerevisiae)
- DBF4: ASK; activator of S phase kinas
- GSK3B (GPR156): GSK3B; glycogen synthase kinase 3 beta [EC:2.7.1.37]
- ORC6L: ORC6L; origin recognition complex subunit 6-like (yeast)
- MCM3: MCM3; MCM3 minichromosome maintenance deficient 3 (S. cerevisiae)
- CDC7: CDC7L1; CDC7 cell division cycle 7-like 1 (S. cerevisiae) [EC:2.7.1.-]
- CDC14B: CDC14B; CDC14 cell division cycle 14 homolog B (S. cerevisiae
- E2F6: E2F6; E2F transcription factor 6
- PCNA: PCNA; proliferating cell nuclear antigen
- E2F5: E2F5; E2F transcription factor 5 p130-binding
References:
- Canman CE et al. (1998) Activation of the ATM kinase by ionizing radiation and phosphorylation of p53. Science. PMID 9733515